N-acyl-1,2-diacyl-sn-glycero-3-phosphoethanolamine (cpd40137) in ModelSEED biochemistry

formula C8H10NO9PR3, charge -1; SMILES *C(=O)NCCOP(=O)([O-])OC[C@@H](COC(*)=O)OC(*)=O

Synonyms: 2-(acylamino)ethyl 2,3-bis(acyloxy)propyl phosphate

ChEBI 62537

Formed in:
- a 1,2-diacyl-sn-glycero-3-phosphocholine + a 1,2-diacyl-sn-glycero-3-phosphoethanolamine <=> H+ + N-acyl-1,2-diacyl-sn-glycero-3-phosphoethanolamine + a monoacyl-sn-glycero-3-phosphocholine (rxn51954)
- a 1,2-diacyl-sn-glycero-3-phosphocholine + a 1,2-diacyl-sn-glycero-3-phosphoethanolamine <=> H+ + a 2-acyl-sn-glycero-3-phosphocholine + N-acyl-1,2-diacyl-sn-glycero-3-phosphoethanolamine (rxn52035)
- a 1,2-diacyl-sn-glycero-3-phosphocholine + a 1,2-diacyl-sn-glycero-3-phosphoethanolamine <=> H+ + a 1-acyl-sn-glycero-3-phosphocholine + N-acyl-1,2-diacyl-sn-glycero-3-phosphoethanolamine (rxn52036)
Consumed in:
- H2O + N-acyl-1,2-diacyl-sn-glycero-3-phosphoethanolamine <=> H+ + N-(Long-chain-acyl)ethanolamine + a 1,2-diacyl-sn-glycero-3-phosphate (rxn50146)
- H2O + N-acyl-1,2-diacyl-sn-glycero-3-phosphoethanolamine <=> Carboxylic acid + N,1-diacyl-sn-glycero-3-phosphoethanolamine (rxn52090)